TRAIP protein (gene TRAIP, UniProt A6QQB7, BMDBP02371)

Organism: Bos taurus
Type: enzyme
General function: Replication, recombination and repair

Associated metabolites:
Zinc